The Halogen-bond-mediated Artificial Chloride Channel (HACC) Family (TC 1.D.146)

Transporter Classification Database family. Class 1: Channels/Pores; subclass 1.D: Non-Ribosomally Synthesized Channels.

The Halogen-bond-mediated Artificial Chloride Channel (HACC) Family Chloride-selective transmembrane carriers and channels have uses in treating channelopathies and cancers. Most reported artificial channel systems lack clearly definable and readily modifiable positions in their structures for the reliable construction and combinatorial optimization of their ion transport properties. Most of these existing channels are limited by their large molecular weights, weak activities or low anion selectivities. Ren et al. 2018 described a readily accessible and robust monopeptide-based scaffold for the reliable construction of halogen bond-mediated artificial anion channels via directional assembly of electron-deficient iodine atoms, which create a transmembrane pathway for facilitating anion transport. The high intrinsic modularity of the backbone of the scaffold, which enables the rapid and combinatorial optimization of the transport activity and selectivity of channels, effectively delivers a highly active chloride channel (e.g., A10, L8 and L10). Such high activity in chloride transport subsequently leads to an excellent IC50 value of 20 μM toward inhibiting the growth of human breast cancer cells (BT-474), an anticancer activity that is even higher than that of the well-known anticancer agent cisplatin (Ren et al. 2018). Artificial chloride channels have been reviewed (Mondal et al. 2023).